pyrimidine ribonucleosides salvage I

Organism: Escherichia coli K-12 MG1655
Source: EcoCyc 27.1

Steps:
1. H+ + H2O + cytidine => uridine + ammonium (EC 3.5.4.5; CYTIDEAM2-RXN)
   enzyme: cytidine deaminase, encoded by cdd (b2143); cofactors: Zn2+; inhibited by pyrimidin-2-one-ribonucleoside (competitive), 5-fluoropyrimidin-2-one-ribonucleoside (competitive), 5-(chloromercuri)cytidine, 5-mercuriocytidine, mersalyl acid; Km cytidine 220 µM; evidence: experimental, PMID 6386818, 6386817, 4202859, 3910086, 2651432, 2692708, 1567863, 8204580, 7703234, 8547277, 9477944, 9718310, 10493793, 10933791, 11560484, 11900535. Note: The enzyme was first detected in E. coli strain 15 [PMID 15421968] and characterized from E. coli B [PMID 4944311, 4944312, 1090298, 6758781, 6386817]. The sequences of the E. coli K-12 and B REL606 enzymes are 100% identical.
2. uridine + ATP => H+ + UMP + ADP (EC 2.7.1.48; URIDINEKIN-RXN)
   enzyme: uridine kinase, encoded by udk (b2066); evidence: experimental, PMID 21137. Note: Activity with ATP is about 10% of that with GTP [PMID 21137].
3. cytidine + ATP => CMP + ADP + H+ (EC 2.7.1.48, 2.7.1.213; CYTIKIN-RXN)
   enzyme: cytidine kinase, encoded by udk (b2066); evidence: experimental, PMID 21137. Note: Activity with ATP is about 10% of that with GTP [PMID 21137].

Genes (2): cdd, udk

Identifier: PWY-7193
Pathway class: Pyrimidine Nucleotides Salvage
Part of: superpathway of pyrimidine ribonucleosides salvage
Linked pathways: uridine -> H+ [out] + uridine [out] => H+ [in] + uridine [in]; cytidine -> H+ [out] + cytidine [out] => H+ [in] + cytidine [in]; CMP -> CMP phosphorylation; UMP -> UTP and CTP de novo biosynthesis

Summary:
General Background

The essential ribonucleoside triphosphates (UTP and CTP) can be synthesized either de novo (see superpathway of pyrimidine ribonucleotides de novo biosynthesis) or by utilizing free pyrimidine bases (uracil and cytosine) or their nucleosides (uridine and cytidine) by importing them from the environment. Both free bases and nucleosides can be imported into the cell by specialized transporters [PMID 8982282, 22616996, 22857534]. On the other hand, nucleotides (which are phosphorylated) can not be imported due to their negative charge, and thus can not be salvaged from the environment.

Salvage is very important for many types of organisms and cells. Any of the pyrimidine bases and pyrimidine nucleosides can in theory serve as a total source of pyrimidine for ribonucleoside triphosphates biosynthesis (and subsequently for deoxyribonucleoside triphosphates synthesis). It is well documented that yeast prefer to salvage nucleobases, while animals prefer the salvage of nucleosides.

About This Pathway

The key enzyme in this salvage pathway is uridine-cytidine kinase (also known as uridine kinase, EC 2.7.1.48). This enzyme catalyzes the phosphorylation of the nucleosides uridine and cytidine to their monophosphate forms.

The enzyme is found in archaea, bacteria, plants and animals, although some differences exists among the enzymes. For example, the enzyme from Escherichia coli prefers GTP as the phosphate donor [PMID 211379], while the mammalian enzyme prefers ATP. 

Another enzyme that participates in the salvage of nucleosides is cytidine deaminase (EC 3.5.4.5). It has been shown in Escherichia coli that exogenously supplied cytidine is not directly converted to CMP. Instead, a very active cytidine/deoxycytidine deaminase converts it rapidly to uridine, which is phosphorylated to UMP, and eventually converted to UTP and CTP. However, exogenously supplied cytidine will be phosphorylated to CMP if cytidine deaminase is blocked by mutation.
